RPL7L1: innate immunity interactions
Curated in InnateDB. Organism: Homo sapiens.

RNF2 (RING1B) physically associates with RPL7L1 (physical association). coimmunoprecipitation, epithelial cell, prostate gland, PMID 24457600